CMP-3-deoxy-D-manno-octulosonate biosynthesis in Hydrogenovibrio crunogenus (strain DSM 25203 / XCL-2) (Thiomicrospira crunogena)

Class: Nucleotide-sugar biosynthesis

Sub-pathway: CMP-3-deoxy-D-manno-octulosonate from 3-deoxy-D-manno-octulosonate and CTP
Step 1 of 1: 3-deoxy-manno-octulosonate cytidylyltransferase 1, gene kdsB1 (Tcr_0960), UniProt Q31H18, EC 2.7.7.38
  3-deoxy-alpha-D-manno-oct-2-ulosonate + CTP = CMP-3-deoxy-beta-D-manno-octulosonate + diphosphate [RHEA:23448]
  Location: Cytoplasm
  Function: Activates KDO (a required 8-carbon sugar) for incorporation into bacterial lipopolysaccharide in Gram-negative bacteria.
  Evidence for the pathway: by sequence model
Step 1 of 1: 3-deoxy-manno-octulosonate cytidylyltransferase 2, gene kdsB2 (Tcr_2141), UniProt Q31DP4, EC 2.7.7.38
  3-deoxy-alpha-D-manno-oct-2-ulosonate + CTP = CMP-3-deoxy-beta-D-manno-octulosonate + diphosphate [RHEA:23448]
  Location: Cytoplasm
  Evidence for the pathway: by sequence model
